Feedback loops in NFKB signaling
Understanding NF-κB signaling via mathematical modeling. Raymond Cheong, et al. Mol Syst Biol. 2008;4:192-192. PMC2424295, F2

Feedback loops in NF-κB signaling. IKK may be activated by the TNFα signaling pathway as well as the MyD88-dependent arm of the LPS signaling pathway. IKK leads to NF-κB activity, which is regulated by a negative feedback loop involving IκB (described in detail in ), as depicted in the lower center. TNFα-induced NF-κB activity also leads to A20 expression, and subsequent decrease in IKK activation. Also, the Trif-dependent arm of the LPS-signaling pathway activates the transcription factor interferon regulatory factor-3 (IRF3), leading to TNFα expression and subsequent autocrine signaling. Thus, A20 and TNF form feedback loops that regulate NF-κB activity.

Text mining of the figure suggests these Homo sapiens genes: TLR4, IRF3, MYD88
